Reaction: 7 Malonyl-CoA + 2-Methylbutanoyl-CoA + 5 2-Methylmalonyl-CoA <-> 13 Coenzyme A + 12 CO2 + 6,8a-Seco-6,8a-deoxy-5-oxoavermectin ''2a'' aglycone (SABIO-RK)